Pathway: L-isoleucine biosynthesis
Organism: Bradyrhizobium diazoefficiens (strain JCM 10833 / BCRC 13528 / IAM 13628 / NBRC 14792 / USDA 110)

Class: Amino-acid biosynthesis

Sub-pathway: L-isoleucine from 2-oxobutanoate
Step 2 of 4: Ketol-acid reductoisomerase (NADP(+)), gene ilvC (bll6497), UniProt Q89G50, EC 1.1.1.86
  (2R)-2,3-dihydroxy-3-methylbutanoate + NADP(+) = (2S)-2-acetolactate + NADPH + H(+) [RHEA:22068]
  (2R,3R)-2,3-dihydroxy-3-methylpentanoate + NADP(+) = (S)-2-ethyl-2-hydroxy-3-oxobutanoate + NADPH + H(+) [RHEA:13493]
  Cofactors: Mg(2+)
  Function: Involved in the biosynthesis of branched-chain amino acids (BCAA). Catalyzes an alkyl-migration followed by a ketol-acid reduction of (S)-2-acetolactate (S2AL) to yield (R)-2,3-dihydroxy-isovalerate. In the isomerase reaction, S2AL is rearranged via a Mg-dependent methyl migration to produce 3-hydroxy-3-methyl-2-ketobutyrate (HMKB). In the reductase reaction, this 2-ketoacid undergoes a metal-dependent reduction by NADPH to yield (R)-2,3-dihydroxy-isovalerate.
  Evidence for the pathway: by sequence model
Step 3 of 4: Dihydroxy-acid dehydratase 1, gene ilvD1 (bll4536), UniProt Q89LK8, EC 4.2.1.9
  (2R)-2,3-dihydroxy-3-methylbutanoate => 3-methyl-2-oxobutanoate + H2O [RHEA:24809]
  (2R,3R)-2,3-dihydroxy-3-methylpentanoate => (S)-3-methyl-2-oxopentanoate + H2O [RHEA:27694]
  Cofactors: [2Fe-2S] cluster, Mg(2+)
  Function: Functions in the biosynthesis of branched-chain amino acids. Catalyzes the dehydration of (2R,3R)-2,3-dihydroxy-3-methylpentanoate (2,3-dihydroxy-3-methylvalerate) into 2-oxo-3-methylpentanoate (2-oxo-3-methylvalerate) and of (2R)-2,3-dihydroxy-3-methylbutanoate (2,3-dihydroxyisovalerate) into 2-oxo-3-methylbutanoate (2-oxoisovalerate), the penultimate precursor to L-isoleucine and L-valine, respectively.
  Evidence for the pathway: by sequence model
Step 3 of 4: Dihydroxy-acid dehydratase 2, gene ilvD2 (bll4763), UniProt Q89KY5, EC 4.2.1.9
  (2R)-2,3-dihydroxy-3-methylbutanoate => 3-methyl-2-oxobutanoate + H2O [RHEA:24809]
  (2R,3R)-2,3-dihydroxy-3-methylpentanoate => (S)-3-methyl-2-oxopentanoate + H2O [RHEA:27694]
  Cofactors: [2Fe-2S] cluster, Mg(2+)
  Function: Functions in the biosynthesis of branched-chain amino acids. Catalyzes the dehydration of (2R,3R)-2,3-dihydroxy-3-methylpentanoate (2,3-dihydroxy-3-methylvalerate) into 2-oxo-3-methylpentanoate (2-oxo-3-methylvalerate) and of (2R)-2,3-dihydroxy-3-methylbutanoate (2,3-dihydroxyisovalerate) into 2-oxo-3-methylbutanoate (2-oxoisovalerate), the penultimate precursor to L-isoleucine and L-valine, respectively.
  Evidence for the pathway: by sequence model
Step 3 of 4: Dihydroxy-acid dehydratase 3, gene ilvD3 (bll6092), UniProt Q89HA2, EC 4.2.1.9
  (2R)-2,3-dihydroxy-3-methylbutanoate => 3-methyl-2-oxobutanoate + H2O [RHEA:24809]
  (2R,3R)-2,3-dihydroxy-3-methylpentanoate => (S)-3-methyl-2-oxopentanoate + H2O [RHEA:27694]
  Cofactors: [2Fe-2S] cluster, Mg(2+)
  Function: Functions in the biosynthesis of branched-chain amino acids. Catalyzes the dehydration of (2R,3R)-2,3-dihydroxy-3-methylpentanoate (2,3-dihydroxy-3-methylvalerate) into 2-oxo-3-methylpentanoate (2-oxo-3-methylvalerate) and of (2R)-2,3-dihydroxy-3-methylbutanoate (2,3-dihydroxyisovalerate) into 2-oxo-3-methylbutanoate (2-oxoisovalerate), the penultimate precursor to L-isoleucine and L-valine, respectively.
  Evidence for the pathway: by sequence model
